Pathway: phospholipid metabolism
Organism: Caulobacter vibrioides (strain NA1000 / CB15N) (Caulobacter crescentus)

Class: Lipid metabolism

Member: Glycerol-3-phosphate acyltransferase, gene plsY (CCNA_02528), UniProt B8GZK4, EC 2.3.1.275
  an acyl phosphate + sn-glycerol 3-phosphate = a 1-acyl-sn-glycero-3-phosphate + phosphate [RHEA:34075]
  Location: Cell inner membrane; Multi-pass membrane protein
  Function: Catalyzes the transfer of an acyl group from acyl-phosphate (acyl-PO(4)) to glycerol-3-phosphate (G3P) to form lysophosphatidic acid (LPA). This enzyme utilizes acyl-phosphate as fatty acyl donor, but not acyl-CoA or acyl-ACP.
  Evidence for the pathway: by sequence model
